Reaction: a phosphatidate (MNXM1107831) + a soluble [acyl-carrier protein] (MNXM740695) = a 1-acyl-sn-glycero-3-phosphate (MNXM728506) + an acyl-[acyl-carrier protein] (MNXM729093)
Not balanced or not checked.

The same reaction in each source database:
- MetaCyc: a 2-lysophosphatidate + an acyl-[acyl-carrier protein] => a phosphatidate + a soluble [acyl-carrier protein]

Names: 1-acylglycerol-3-phosphate O-acyltransferase
EC numbers: 2.3.1.51 (1-acylglycerol-3-phosphate O-acyltransferase)
Source identifiers: MetaCyc 1-ACYLGLYCEROL-3-P-ACYLTRANSFER-RXN
MetaNetX MNXR114877
